Organism: Allomyces macrogynus

Member: Cytochrome c oxidase subunit 1, gene COX1, UniProt P80440, EC 7.1.1.9
  4 Fe(II)-[cytochrome c] + O2 + 8 H(+)(in) => 4 Fe(III)-[cytochrome c] + 2 H2O + 4 H(+)(out) [RHEA:11436]
  Cofactors: heme, Cu cation
  Location: Mitochondrion inner membrane; Multi-pass membrane protein
  Function: Component of the cytochrome c oxidase, the last enzyme in the mitochondrial electron transport chain which drives oxidative phosphorylation. The respiratory chain contains 3 multisubunit complexes succinate dehydrogenase (complex II, CII), ubiquinol-cytochrome c oxidoreductase (cytochrome b-c1 complex, complex III, CIII) and cytochrome c oxidase (complex IV, CIV), that cooperate to transfer electrons derived from NADH and succinate to molecular oxygen, creating an electrochemical gradient over the inner membrane that drives transmembrane transport and the ATP synthase. Cytochrome c oxidase is the component of the respiratory chain that catalyzes the reduction of oxygen to water. Electrons originating from reduced cytochrome c in the intermembrane space (IMS) are transferred via the dinuclear copper A center (CU(A)) of subunit 2 and heme A of subunit 1 to the active site in subunit 1, a binuclear center (BNC) formed by heme A3 and copper B (CU(B)). The BNC reduces molecular oxygen to 2 water molecules using 4 electrons from cytochrome c in the IMS and 4 protons from the mitochondrial matrix.
  Evidence for the pathway: by similarity

Pathway: oxidative phosphorylation (energy metabolism) in Allomyces macrogynus.
